A KEGG ortholog group

Functional classification:
KEGG Orthology (KO) > Not Included in Pathway or Brite > Unclassified: genetic information processing > Viral proteins

The ortholog described above: Inoviridae major coat protein
KEGG ortholog K27023
